Kinetic measurements of one enzymatic reaction
Aspergillus terreus: aristolochene synthase (EC 4.2.3.9), Ari1 (Q9UR08). Source: Aristolochene synthase: mechanistic analysis of active site residues by site-directed mutagenesis (PMID 15186158).
  - forward direction; cofactor Mg2+
  values for wildtype, pH 8.0, 30.0 °C: Km(trans,trans-Farnesyl diphosphate) 1.3e-07 M, kcat(trans,trans-Farnesyl diphosphate) 0.0173 s^-1, kcat/Km(trans,trans-Farnesyl diphosphate) 1.3e+05 M^-1 s^-1
  values for mutant N219D, pH 8.0, 30.0 °C: Km(trans,trans-Farnesyl diphosphate) 3.9e-06 M, kcat(trans,trans-Farnesyl diphosphate) 7.6e-05 s^-1, kcat/Km(trans,trans-Farnesyl diphosphate) 19.5 M^-1 s^-1
  values for mutant E227D, pH 8.0, 30.0 °C: Km(trans,trans-Farnesyl diphosphate) 1.4e-06 M, kcat(trans,trans-Farnesyl diphosphate) 0.0016 s^-1, kcat/Km(trans,trans-Farnesyl diphosphate) 1100 M^-1 s^-1
Nostoc sp.: Acting on phosphates (EC 4.2.3), Q8YN85. Source: Sesquiterpene synthases Cop4 and Cop6 from Coprinus cinereus: catalytic promiscuity and cyclization of farnesyl pyrophosphate geometric isomers (PMID 20419721).
  - forward direction; cofactor Mg2+; recombinant; pH 8, 30 °C; kcat/Km(trans,trans-Farnesyl diphosphate) 1.4e+04 M^-1 s^-1, concentration(trans,trans-Farnesyl diphosphate) 1e-06 to 0.0001 M, concentration(Mg2+) 0.01 M, kcat 0.053 ± 0.001 s^-1, Km(trans,trans-Farnesyl diphosphate) 3.8e-06 ± 5e-07 M, concentration(unknown compound) 0.2 mg/ml
Penicillium roqueforti: aristolochene synthase (EC 4.2.3.9), prx2 (Q03471). Source: Aristolochene synthase: mechanistic analysis of active site residues by site-directed mutagenesis (PMID 15186158).
  - forward direction; cofactor Mg2+
  values for wildtype, pH 8.0, 30.0 °C: Km(trans,trans-Farnesyl diphosphate) 6e-07 M, kcat(trans,trans-Farnesyl diphosphate) 0.043 s^-1, kcat/Km(trans,trans-Farnesyl diphosphate) 7.2e+04 M^-1 s^-1
  values for mutant D115E, pH 8.0, 30.0 °C: Km(trans,trans-Farnesyl diphosphate) 2.7e-06 M, kcat(trans,trans-Farnesyl diphosphate) 0.0162 s^-1, kcat/Km(trans,trans-Farnesyl diphosphate) 6000 M^-1 s^-1
  values for mutant D116E, pH 8.0, 30.0 °C: Km(trans,trans-Farnesyl diphosphate) 1.1e-06 M, kcat(trans,trans-Farnesyl diphosphate) 0.0013 s^-1, kcat/Km(trans,trans-Farnesyl diphosphate) 1200 M^-1 s^-1
  values for mutant D116N, pH 8.0, 30.0 °C: Km(trans,trans-Farnesyl diphosphate) 1.5e-06 M, kcat(trans,trans-Farnesyl diphosphate) 0.0022 s^-1, kcat/Km(trans,trans-Farnesyl diphosphate) 1500 M^-1 s^-1
  values for mutant E119D, pH 8.0, 30.0 °C: Km(trans,trans-Farnesyl diphosphate) 3.2e-07 M, kcat(trans,trans-Farnesyl diphosphate) 0.0097 s^-1, kcat/Km(trans,trans-Farnesyl diphosphate) 3e+04 M^-1 s^-1
  values for mutant E119Q, pH 8.0, 30.0 °C: Km(trans,trans-Farnesyl diphosphate) 1.5e-07 M, kcat(trans,trans-Farnesyl diphosphate) 0.0048 s^-1, kcat/Km(trans,trans-Farnesyl diphosphate) 3.2e+04 M^-1 s^-1
  values for mutant N244D, pH 8.0, 30.0 °C: Km(trans,trans-Farnesyl diphosphate) 3.3e-06 M, kcat(trans,trans-Farnesyl diphosphate) 0.00012 s^-1, kcat/Km(trans,trans-Farnesyl diphosphate) 36.4 M^-1 s^-1
  values for mutant S248A, pH 8.0, 30.0 °C: Km(trans,trans-Farnesyl diphosphate) 5.5e-06 M, kcat(trans,trans-Farnesyl diphosphate) 0.0013 s^-1, kcat/Km(trans,trans-Farnesyl diphosphate) 240 M^-1 s^-1
  values for mutant E252D, pH 8.0, 30.0 °C: Km(trans,trans-Farnesyl diphosphate) 3.4e-06 M, kcat(trans,trans-Farnesyl diphosphate) 0.0022 s^-1, kcat/Km(trans,trans-Farnesyl diphosphate) 650 M^-1 s^-1
  values for mutant E252Q, pH 8.0, 30.0 °C: Km(trans,trans-Farnesyl diphosphate) 1.01e-05 M, kcat(trans,trans-Farnesyl diphosphate) 0.00022 s^-1, kcat/Km(trans,trans-Farnesyl diphosphate) 21.8 M^-1 s^-1
  values for mutant Y92F, pH 8.0, 30.0 °C: Km(trans,trans-Farnesyl diphosphate) 1.2e-08 M, kcat(trans,trans-Farnesyl diphosphate) 0.0004 s^-1, kcat/Km(trans,trans-Farnesyl diphosphate) 3.4e+04 M^-1 s^-1

Reaction: trans,trans-Farnesyl diphosphate <-> Diphosphate + (-)-Germacrene A (SABIO-RK)